Organism: Bacillus subtilis subsp. subtilis str. 168
Source: Abasy Atlas
Method: natural decomposition of the regulatory network into locally independent modules

Genes:
- azoR2
- mhqA: ring-cleaving dioxygenase MhqA
- mhqD
- mhqE
- mhqN
- mhqO
- mhqP
- mhqR: MarR family transcriptional regulator

Regulatory module: Module M56: response to toxic substance
Enriched processes: response to toxic substance (GO:0009636, q = 1.1e-11); aromatic compound catabolic process (GO:0019439, q = 1.2e-12)
